MIBiG BGC0001047: syringolin A

Organism: Pseudomonas syringae (NCBI taxon 317)
Biosynthetic class: NRPS, Type I; PKS
Locus: AJ548826.1, positions 3503-25621
Annotation: completeness unknown, quality questionable.

Compounds
- syringolin A: C24H39N5O6, 493.2900 Da; SMILES CC(C)C1/C=C/C(=O)NCC/C=C\C(C(=O)N1)NC(=O)C(C(C)C)NC(=O)NC(C(C)C)C(=O)O; database ids pubchem:24978526

Genes, in cluster order
- sylA (CAD70192.1; 238 aa, + strand): putative HTH_LUXR domain-containing transcription activator. predicted role: regulatory
- sylB (CAD70193.1; 350 aa, - strand): putative desaturase
- sylC (CAD70194.1; 1328 aa, + strand): non-ribosomal peptide synthetase. predicted role: biosynthetic; domain order Condensation_LCL - AMP-binding - PCP
- sylD (CAD70195.1; 4190 aa, + strand): non-ribosomal peptide synthetase. predicted role: biosynthetic; domain order Condensation_LCL - AMP-binding - PCP - Condensation_LCL - AMP-binding - PCP - PKS_KS(Hybrid-KS) - PKS_AT - PKS_DH2 - PKS_KR - PCP - Thioesterase
- sylE (CAD70196.1; 411 aa, + strand): putative syringolin A exporter. predicted role: transport
- CAD70197.1 (237 aa, - strand): hypothetical protein. predicted role: regulatory
- CAD70198.1 (397 aa, - strand): hypothetical protein

Assembly line
Modules named Unk have no recorded position, so they may be out of order or listed twice.
Module Unk01 on sylC (NRPS type1): adenylation selecting valine [Structure-based inference [doi:10.1094/MPMI.2004.17.1.90]]
Module Unk02 on sylD (NRPS type1): adenylation selecting dehydrolysine, lysine [Structure-based inference; Homology]
Module Unk03 on sylD (NRPS type1): adenylation selecting valine [Structure-based inference [doi:10.1094/MPMI.2004.17.1.90]]

References: PMID 14714872, doi:10.1094/MPMI.2004.17.1.90